Pathway figure: PINK1-Parkin pathway regulates IPAS expression and inhibits neuronal death
Paper: Mitochondrial E3 Ubiquitin Ligase Parkin: Relationships with Other Causal Proteins in Familial Parkinson’s Disease and Its Substrate-Involved Mouse Experimental Models. Satoru Torii, et al. Int J Mol Sci. 2020 Feb;21(4):1202. PMC7072767, F4
Possible Homo sapiens genes, matched automatically to the figure's text: PINK1, RING1, CTD

Caption: The PINK1-Parkin pathway regulates IPAS expression and inhibits neuronal death. (A) A model for the action of IPAS in transcriptional repression and apoptosis. Nuclear IPAS is bound to HIF-1α and inhibits hypoxic responses by inhibiting HIF-1α transcriptional activity. Mitochondrial IPAS is bound to Bcl-xL, Mcl-1, and A1a on the mitochondria and blocks the interaction of these proteins with Bax; thus activating of Bax, followed by release of cytochrome c and activation of caspase-3. p38-activated MK2 phosphorylates IPAS at Ser184, activating the pro-apoptotic functions of IPAS. IPAS has dual functions involved in the transcription repression of HIF-1α and cell death. (B) In healthy neurons, IPAS Thr12 is phosphorylated by PINK1 and then ubiquitinated by Parkin at lys167–169 in the PAS-like region, leading to the proteasomal degradation of IPAS. Phosphorylation of IPAS at Thr12 may induce a conformation change of IPAS to make the PAS-like region accessible to Parkin (top). The dopaminergic neurotoxin, MPTP, and other oxidative stresses strongly induce IPAS expression in the SNpc. Parkin is inhibited by S-nitrosylation or its ligase-dead pathologic mutation in PD. p38-activated MK2 may phosphorylate IPAS at Ser184 under these conditions. These events activate IPAS pro-apoptotic activity which leads to dopaminergic neuronal death in the SNpc (bottom). KD: kinase domain. Arrow tracks indicate signal transduction or IPAS translocation to nucleus/mitochondria. An up-arrow indicates high level of expression and activation.
